perfluorobutanesulfonic acid
Rattus norvegicus, Comparative Toxicogenomics Database, MeSH C539348

Perfluorobutanesulfonic acid results in decreased expression of mRNA:
- Apoa4, Fdft1, Hadha (PMID 22071372)

Perfluorobutanesulfonic acid binds to protein:
- Alb (PMID 38518100)
- Pparg (PMID 35752307)

Perfluorobutanesulfonic acid results in increased expression of mRNA:
- Ehhadh (PMID 34695511)
- Hadhb (PMID 22071372)

Perfluorobutanesulfonic acid affects the expression of mRNA:
- Hhex, Pax8 (PMID 22071372)

Interactions in context:
- perfluorobutanesulfonic acid affects the reaction [perfluorooctane sulfonic acid results in increased expression of EHHADH mRNA] (PMID 34695511)
- SLC10A1 protein results in increased transport of perfluorobutanesulfonic acid (PMID 26001962)
- SLCO1A1 protein results in increased transport of perfluorobutanesulfonic acid (PMID 28013215)
- SLCO1A5 protein results in increased transport of perfluorobutanesulfonic acid (PMID 28013215)
- SLCO1B2 protein results in increased transport of perfluorobutanesulfonic acid (PMID 28013215)
- SLCO2B1 protein results in increased transport of perfluorobutanesulfonic acid (PMID 28013215)
